The pathway for alginate synthesis from fructose 6-phosphate has been described and the enzymes required for synthesis of the sugar-nucleotide precursor have been characterized biochemically (–)
Functional Characterization of AlgL, an Alginate Lyase from Pseudomonas aeruginosa. Emma K. Farrell, et al. Biochemistry. 2012 Dec 21;51(51):10259-10266. PMC3546488, S1

The pathway for alginate synthesis from fructose 6-phosphate has been described and the enzymes required for synthesis of the sugar-nucleotide precursor have been characterized biochemically (–). Many questions remain about the final stages of synthesis and secretion, although structural studies of the proteins involved and extensive microbiological studies have provided a wealth of information (reviewed in ()). The chemical steps that occur in the latter stages of alginate biosynthesis are shown in . The first polymeric species in the pathway is mannuronan, a homopolymer of β-(1→4)-D-mannuronic acid, which is formed from GDP-mannuronic acid that is present in the cytoplasm. Mannuronan formation requires Alg8 and Alg44, which are associated with the inner membrane. The newly synthesized mannuronan is found in the periplasmic space where the final steps in synthesis occur. AlgG catalyzes epimerization of some residues to form α-L-guluronic acid and AlgF, J and I are required for acetylation of some mannuronic acid hydroxyl groups at C2 and C3. Somewhat paradoxically, functional alginate biosynthesis requires AlgL, which is a periplasmic alginate lyase. Deletion of algL is lethal, and microscopic examination of the cells reveals that alginate or a precursor accumulates in the periplasmic space until the cells burst ().
